Organism: Homo sapiens
Assembly: Heterodimer

Components:
- AXIN1 (Axin-1, UniProt O15169), 1 copy
- APC2 (Adenomatous polyposis coli protein 2, UniProt O95996)
- CSNK1A1 (Casein kinase I isoform alpha, UniProt P48729)
- GSK3B (Glycogen synthase kinase-3 beta, UniProt P49841), 1 copy

Disease: Diabetes; Alzheimer's disease; Certain types of cancer
EC: 2.7.11.26, 2.7.11.1
Rhea reactions: RHEA:46608, RHEA:17989
PDB structures: 1o9u, 3zdi, 4b7t, 4nm0, 4nm3, 4nu1
Evidence: biological system reconstruction evidence based on inference from background scientific knowledge used in manual assertion (ECO:0005547)
References: PMID 25200911

Complex: Beta-catenin destruction core complex, APC2-AXIN1-GSK3B variant
Complex Portal accession: CPX-99
Also called: Serine/threonine-protein kinase-3beta-Axin complex

Phosphorylates cytoplasmic beta-catenin (CTNNB1, P35222) in the absence of WNT-signalling, thus positively controlling its continuous proteasome-mediated degradation. CSNK1A1 phosphorylates CTNNB1 on Ser-45 and primes successive phosphorylation of Thr-41, Ser-37, and Ser-33 by GSK3. Phosphorylation of CTNNB1 promotes its subsequent ubiquitination which targets the protein for degradation by the proteasome. Without WNT, Axin is also phosphorylated by GSK3, and thereby kept in an active, open conformation for beta-catenin binding and degradation. Upon WNT stimulation, the ternary WNT-FZ-LRP6 complex is formed, recruits the scaffold protein DVL and the beta-catenin destruction complex. As a result, GSK3 is inhibited, CTNNB1 is not ubiquitinated and accumulates in the nucleus, where it acts as a coactivator for transcription factors of the TCF/LEF family, leading to activation of WNT responsive genes.

Properties: Axin serves as scaffold of this complex and binds directly to all complex components.

Gene Ontology: beta-catenin destruction complex (GO:0030877); beta-catenin binding (GO:0008013); proteasome-mediated ubiquitin-dependent protein catabolic process (GO:0043161); protein serine/threonine kinase activity (GO:0004674)